Complex: Ar-Nr3c1 complex
Organism: Rattus norvegicus
Source: CORUM 5.0

Subunits:
Ar
Nr3c1